Variant: CYP19A1 (aromatase) deficiency
KEGG variant 1588v1, Homo sapiens
Type: Loss of function
Gene: CYP19A1  aromatase

[Variations]
mutations; OmimVar: 107910

[Networks]
Steroid hormone biosynthesis (nt06019)

[Diseases]
Aromatase deficiency (H02020)

[References]
Fukami M and Ogata T. Congenital disorders of estrogen biosynthesis and action. Best Pract Res Clin Endocrinol Metab 36:101580 (2022) doi:10.1016/j.beem.2021.101580
